Reaction: UMP (MNXM1104823) + Mur2Ac(oyl-L-Ala-gamma-D-Glu-L-Lys-D-Ala-D-Ala)-di-trans,octa-cis-undecaprenyl diphosphate (MNXM1371384) = all-trans-undecaprenyl phosphate (MNXM1371451) + UDP-N-acetyl-alpha-D-muramoyl-L-alanyl-gamma-D-glutamyl-L-lysyl-D-alanyl-D-alanine (MNXM730303)
Mass and charge balanced.
Compounds:
- UMP (MNXM1104823; chebi:57865), C9H11N2O9P, charge -2, SMILES O=C1C=CN([C@@H]2O[C@H](COP(=O)([O-])[O-])[C@@H](O)[C@H]2O)C(=O)N1
- Mur2Ac(oyl-L-Ala-gamma-D-Glu-L-Lys-D-Ala-D-Ala)-di-trans,octa-cis-undecaprenyl diphosphate (MNXM1371384; chebi:60032), C86H140N7O21P2, charge -3, SMILES CC(=O)N[C@H]1[C@@H](OP(=O)([O-])OP(=O)([O-])OC/C=C(/C)CC/C=C(/C)CC/C=C(/C)CC/C=C(/C)CC/C=C(/C)CC/C=C(/C)CC/C=C(/C)CC/C=C(/C)CC/C=C(\C)CC/C=C(\C)CCC=C(C)C)O[C@H](CO)[C@@H](O)[C@@H]1O[C@H](C)C(=O)N[C@@H](C)C(=O)N[C@H](CCC(=O)N[C@@H](CCCC[NH3+])C(=O)N[C@H](C)C(=O)N[C@H](C)C(=O)[O-])C(=O)[O-]
- all-trans-undecaprenyl phosphate (MNXM1371451; chebi:57654), C55H89O4P, charge -2, SMILES CC(C)=CCC/C(C)=C/CC/C(C)=C/CC/C(C)=C/CC/C(C)=C/CC/C(C)=C/CC/C(C)=C/CC/C(C)=C/CC/C(C)=C/CC/C(C)=C/CC/C(C)=C/COP(=O)([O-])[O-]
- UDP-N-acetyl-alpha-D-muramoyl-L-alanyl-gamma-D-glutamyl-L-lysyl-D-alanyl-D-alanine (MNXM730303; chebi:70758), C40H62N9O26P2, charge -3, SMILES CC(=O)N[C@H]1[C@@H](OP(=O)([O-])OP(=O)([O-])OC[C@H]2O[C@@H](N3C=CC(=O)NC3=O)[C@H](O)[C@@H]2O)O[C@H](CO)[C@@H](O)[C@@H]1O[C@H](C)C(=O)N[C@@H](C)C(=O)N[C@H](CCC(=O)N[C@@H](CCCC[NH3+])C(=O)N[C@H](C)C(=O)N[C@H](C)C(=O)[O-])C(=O)[O-]

The same reaction in each source database:
- ModelSEED: Undecaprenylphosphate + UDPMurAc(oyl-L-Ala-D-gamma-Glu-L-Lys-D-Ala-D-Ala) = UMP + MurAc(oyl-L-Ala-D-gamma-Glu-L-Lys-D-Ala-D-Ala)-diphospho- undecaprenol

Names: UDPMurAc(oyl-L-Ala-D-gamma-Glu-L-Lys-D-Ala-D-Ala):undecaprenyl-phosphate phospho-N-acetylmuramoyl-pentapeptide-transferase; R05629; UDPMurAc(oyl-L-Ala-D-gamma-Glu-L-Lys-D-Ala-D-Ala):undecaprenyl-; phosphate phospho-N-acetylmuramoyl-pentapeptide-transferase; phospho-N-acetylmuramoyl-pentapeptide-transferase (gamma-glutamate); phospho-N-acetylmuramoyl-pentapeptide-transferase
EC numbers: 2.7.8.13 (phospho-N-acetylmuramoyl-pentapeptide-transferase)
Source identifiers: ModelSEED rxn03903
MetaNetX MNXR151527
